Complex: mTORC2 complex
Organism: Mus musculus
Complex Portal accession: CPX-4472
Also called: Mammalian target of rapamycin complex 2; Mammalian TORC2; mTOR complex 2; Mechanistic target of rapamycin complex 2; Mammalian TOR complex 2
Assembly: Heterodecamer

Serine/threonine protein kinase complex that regulates cellular processes including cell growth, survival and organization of the cytoskeleton in response to hormones and growth factors by way of, directly or indirectly, affecting the phosphorylation of several substrate proteins. While rapamycin acutely and directly inhibits mTORC1 (CPX-4473), only chronic administration of rapamycin can inhibit mTORC2 in some, but not all, cell lines or tissues.

Properties: mTORC2 is an obligate dimer which adopts a cage-like architecture. The dimeric interfaces are mainly formed by interactions between the FAT domains of Mtor subunits.

Gene Ontology: protein serine/threonine kinase activity (GO:0004674); positive regulation of cell growth (GO:0030307); cellular response to nutrient levels (GO:0031669); negative regulation of apoptotic process (GO:0043066); cytoskeleton organization (GO:0007010); TORC2 complex (GO:0031932)

Components:
- Rictor (Rapamycin-insensitive companion of mTOR, UniProt Q6QI06), 2 copies
- Prr5 (Proline-rich protein 5, UniProt Q812A5), 2 copies
- Mapkap1 (Target of rapamycin complex 2 subunit MAPKAP1, UniProt Q8BKH7), 2 copies
- Mlst8 (Target of rapamycin complex subunit LST8, UniProt Q9DCJ1), 2 copies
- Mtor (Serine/threonine-protein kinase mTOR, UniProt Q9JLN9), 2 copies

Evidence: biological system reconstruction evidence based on orthology evidence used in manual assertion (ECO:0005544)
References: PMID 29567957, PMID 22500797, PMID 29424687, PMID 15268862, PMID 17461779